Curated model of A. baumannii ATCC 19606 (BioModels MODEL2406250008): Glycolysis / Gluconeogenesis; rn00020 Citrate cycle (TCA cycle); rn00280 Valine, leucine and isoleucine degradation; rn00620 Pyruvate metabolism; rn01100 Metabolic pathways; rn01110 Biosynthesis of secondary metabolites; rn01120 Microbial metabolism in diverse environments
Organism: Acinetobacter baumannii ATCC 19606 = CIP 70.34 = JCM 6841
1 reaction and 3 genes.

reaction | equation | compartment | EC | gene rule | PMID
R07618: enzyme N6-(dihydrolipoyl)lysine:NAD+ oxidoreductase | Enzyme N6-(dihydrolipoyl)lysine + NAD+ → Enzyme N6-(lipoyl)lysine + NADH + H+ | cytoplasm | 1.8.1.4 | PROKKA_01887 or PROKKA_01788 or PROKKA_02976 | -

Genes: PROKKA_01887, PROKKA_01788, PROKKA_02976